B0272.3, Protein B0272.3 (Caenorhabditis elegans)
=================================================

Lipid-related gene in the LIPID MAPS Proteome Database (LMP008328). Gene ID 181169. UniProt P41938.

Synonyms: CELE_B0272.3
EC Number: 1.1.1.35
Catalytic Activity: (S)-3-hydroxyacyl-CoA + NAD(+) = 3-oxoacyl-CoA + NADH.
Pathway: Lipid metabolism; fatty acid beta-oxidation.
Similarity: Belongs to the 3-hydroxyacyl-CoA dehydrogenase family. {ECO:0000305}.
Subcellular Location: Mitochondrion matrix {ECO:0000250}.
Subunit: Homodimer. {ECO:0000250}.
KEGG pathways: Lysine degradation; Tryptophan metabolism
GO function: 3-hydroxyacyl-CoA dehydrogenase activity (IEA); NAD+ binding (IEA)
GO process: fatty acid beta-oxidation (IEA)
GO component: mitochondrion (IEA)
Domains: 3-hydroxyacyl-CoA dehydrogenase; 3-hydroxyacyl-CoA dehydrogenase, C-terminal; 3-hydroxyacyl-CoA dehydrogenase, NAD binding; 3-hydroxyacyl-CoA dehydrogenase, conserved site; 6-phosphogluconate dehydrogenase, C-terminal-like; Dehydrogenase, multihelical; NAD(P)-binding domain